CASKIN2 (Homo sapiens): relations recorded in Comparative Toxicogenomics Database
This database curates links between chemicals and genes. Its gene-to-gene pairs are inferred by rule, often only because both genes are linked to the same chemical, so the cited papers may not show a direct effect.

CASKIN2 has its expression controlled by ESR2 [PMID 19059307].
CASKIN2 is affected by Arsenic Trioxide [PMID 20458559]; Delta(9)-tetrahydrocannabinol [PMID 29691375]; FR900359 [PMID 37730182]; Resveratrol [PMID 23557933]; aflatoxin B1 [PMID 30157460]; all-trans-retinoic acid [PMID 33167477]; amiodarone [PMID 19774075]; aristolochic acid A [PMID 33212167]; benzo[a]pyrene [PMID 30157460]; butanal [PMID 26079696]; caffeine [PMID 35688186]; cisplatin [PMID 27392435]; copper(II) sulfate [PMID 19549813]; coumarin [PMID 35688186]; diazinon [PMID 22964155]; dicrotophos [PMID 28302478]; doxorubicin [PMID 29803840]; paracetamol [PMID 29067470]; quercetin [PMID 35688186]; raloxifene hydrochloride [PMID 19059307]; tamoxifen [PMID 19059307]; testosterone [PMID 33359661]; titanium dioxide [PMID 34973136]; urethane [PMID 28818685]; valproic acid [PMID 25979313].